TCA cycle VII (acetate-producers)

Source: MetaCyc pathway diagram

Processes:
1. fumarate + H2O <=> (S)-malate
   catalysed by: FumC; fumarase; FumC (inhibited by tungstate, citrate); fumarate hydratase; FumE; FumD; fumarase (inhibited by NAD+ [mitochondrial matrix], ATP [mitochondrial matrix], meso-tartrate [mitochondrial matrix]); FumA (needs or is activated by a [4Fe-4S] iron-sulfur cluster) (inhibited by 2-hydroxy-3-nitropropionate, Cd2+, Zn2+, superoxide, Ag+, Hg2+); FumB (inhibited by superoxide)
2. an electron-transfer quinone [plasma membrane] + (S)-malate => oxaloacetate + an electron-transfer quinol [plasma membrane]
   catalysed by: Mqo (needs or is activated by a cardiolipin, 1-(3-sn-phosphatidyl)-sn-glycerol 3-phosphate, FAD, an L-1-phosphatidyl-sn-glycerol, asolectin) (inhibited by ATP, AMP, ADP, NAD+)
3. H2O + acetyl-CoA + oxaloacetate => coenzyme A + H+ + citrate
   catalysed by: citrate synthase; GltA (needs or is activated by K+, acetyl-CoA) (inhibited by 2-oxoglutarate, ATP, oxaloacetate, NADH, carboxymethyl-CoA, NAD+, propanoyl-CoA); CitZ; AarA; GltA; YPR001W; citrate synthase (mitochondrial) [mitochondrion]; PrpC
4. citrate <=> H2O + cis-aconitate
   catalysed by: YLR304C; aconitase; Acn; mitochondrial aconitate hydratase [mitochondrial matrix]; AcnA; AcnB; IRP1
5. H2O + cis-aconitate <=> D-threo-isocitrate
   catalysed by: IRP1; AcnA; aconitase; AcnB; YLR304C; Acn; mitochondrial aconitate hydratase [mitochondrial matrix]
6. D-threo-isocitrate + NADP+ <=> NADPH + CO2 + 2-oxoglutarate
   catalysed by: NADP-dependent isocitrate dehydrogenase (inhibited by 2-oxoglutarate); Idh (needs or is activated by NADPH) (inhibited by oxaloacetate); Rv3339c; Icd; IDP; Icd (needs or is activated by Mn2+) (inhibited by glyoxylate, phosphoenolpyruvate, oxaloacetate, phenylglyoxal, 3-oxalomalate); mitochondrial NADP(+)-dependent isocitrate dehydrogenase; NADP+-dependent isocitrate dehydrogenase
7. 2-oxoglutarate + coenzyme A + NAD+ => CO2 + NADH + succinyl-CoA
   catalysed by: 2-ketoglutarate dehydrogenase complex (2-oxoglutarate dehydrogenase complex, dihydrolipoamide succinyltransferase component, dihydrolipoyl dehydrogenase monomer, 2-oxoglutarate dehydrogenase E1 component); OGDH (SucA, SucB, Lpd); PdhD
8. succinyl-CoA + acetate => succinate + acetyl-CoA
   catalysed by: AarC
9. succinate + an electron-transfer quinone => an electron-transfer quinol + fumarate
   catalysed by: succinate dehydrogenase complex (complex II subunit 5, complex II subunit 3, complex II subunit 4, complex II subunit 2, complex II subunit 7, complex II subunit 8, complex II subunit 1, complex II subunit 6) (needs or is activated by ATP [mitochondrial membrane part], UQH2 [mitochondrial membrane part]) (inhibited by thenoyl trifluoro acetone [mitochondrial membrane part], oxaloacetate [mitochondrial membrane part]); SDH (succinate dehydrogenase iron-sulfur protein subunit, succinate dehydrogenase flavoprotein, succinate dehydrogenase cytochrome b, succinate dehydrogenase membrane anchor subunit); SdhA [membrane]

Identifier: PWY-7254
